Current model for the regulation of BES1/BZR1 degradation by ubiquitination
Brassinosteroid Signaling Dynamics: Ubiquitination-Dependent Regulation of Core Signaling Components. Riguang Qiu, et al. Int J Mol Sci. 2025 May;26(10). PMC12111011, F4

A current model for the regulation of BES1/BZR1 degradation by ubiquitination. The diagram illustrates that different ubiquitin ligases are induced by various conditions, leading to the ubiquitination and degradation of different states of BES1/BZR1 through distinct pathways. Under dark conditions, COP1 ubiquitinates the phosphorylated BES1/BZR1 for degradation, while under light conditions, SINATs ubiquitinate the dephosphorylated BES1/BZR1 for degradation. SL induces MAX2 to ubiquitinate BES1/BZR1, and BL in Arabidopsis induces PUB40 to specifically ubiquitinate BES1/BZR1 in roots, while in rice, it induces OsPUB24 to ubiquitinate BES1/BZR1. Ethylene induces EBF1 to ubiquitinate BES1/BZR1. Deubiquitination of BES1/BZR1 is mediated by UBP12/UBP13. Under sugar starvation, BAF1 ubiquitinates BES1, specifically binding to the autophagy receptor DSK2, leading to degradation within the vacuole through selective autophagy. Under sugar starvation conditions, UPL3 affects BZR1 ubiquitination and autophagy degradation. In the picture, “U” means ubiquitination
